Model for the role of pol ζ in microhomology-mediated break-induced replication
DNA polymerase ζ in DNA replication and repair. Sara K Martin, et al. Nucleic Acids Res. 2019 Sep 19;47(16):8348-8361. PMC6895278, F5

Model for the role of pol ζ in microhomology-mediated break-induced replication. In break-induced replication (BIR) a single-ended DNA break is repaired by extensive synthesis on the sister by pol δ. If the replication fork in BIR collapses, an alternative repair pathway called microhomology-mediated BIR (MMBIR) can be used. A proposed model for MMBIR involves looping of a strand, annealing to itself at a short region of homology (microhomology, MH), with pol ζ carrying out DNA synthesis from this MH-paired primer. The extended strand re-associates with the sister strand, annealing at a microhomology created during synthesis, and continues synthesizes using the sister template. This model was proposed by Sakofsky et al. ().
